Pathway figure: Strategies of the different HCV proteins to antagonize IFN therapy
Paper: Viral Determinants of Resistance to Treatment in Patients with Hepatitis C. Anette Wohnsland, et al. Clin Microbiol Rev. 2007 Jan;20(1):23-38. PMC1797633, F1
Possible Homo sapiens genes, matched automatically to the figure's text: IRF3, IFNGR1, TLR3, STAT2, STAT1, EIF2A

Caption: Potential strategies of the different HCV proteins to antagonize IFN therapy. (A) IFN resistance through inhibition of RIG-I and TLR3 by the HCV NS3/4A protein. Viral RNA binding to RIG-I and TLR3 leads to the activation of IRF3 and NF-κB. Both transcription factors enter the nucleus and bind to target genes, resulting in the expression of antiviral defense proteins. The NS3/4A protein disrupts the activation of IRF3 and NF-κB by the inactivation of Cardif, which is an adaptor protein in the RIG-I antiviral pathway, and through inhibition of Trif, an adaptor molecule in the TLR3 signaling pathway. (B) Disruption of the IFN-mediated Jak/STAT pathway. IFN binding to its receptor triggers the autophosphorylation of tyrosine residues through the Tyk2 and Jak1 kinases, which function as docking sites for STAT1 and STAT2. The subsequent phosphorylation of STAT1 and STAT2 promotes the formation of heterodimers between STAT1 and STAT2 and the assembly of the trimeric ISGF3 complex. After translocation of the ISGF3 complex to the cell nucleus, it binds to the IFN-stimulated response element (ISRE) in ISG promoters, leading to the expression of IFN effector proteins. The HCV core protein induces the expression of SOCs, which block Jak/STAT signaling through the IFN-α/β receptor. The HCV NS5A protein induces the expression of IL-8, which blocks the assembly and function of the ISGF3 complex. The expression of the whole HCV polyprotein inhibits STAT1 function through elevated levels of PP2A, which is associated with an increased binding of STAT1 to PIAS and a reduced activation of ISGs. (C) IFN resistance through inhibition of PKR by the HCV E2 and HCV NS5A proteins. After IFN-α binding, autophosphorylation of PKR takes place, leading to the inhibition of the phosphorylation of eIF-2α, which is responsible for the initiation of translation of cellular and viral proteins by facilitating Met-tRNA binding to the 40S ribosomal subunit. HCV E2 and HCV NS5A antagonize the effects of IFN-α by the inhibition of PKR.
